Cdkl3 (MGI:MGI:2388268)
Organism: Mus musculus
Type: Gene Ontology causal activity model

Annotated activities:
- Cdkl3 acts causally upstream of or within dendrite extension [sequence orthology: GO_REF:0000008]
- Cdkl3 acts causally upstream of or within negative regulation of axon extension [mutant phenotype: PMID 20347982]
- Cdkl3 acts causally upstream of or within positive regulation of dendrite morphogenesis [mutant phenotype: PMID 20347982]
Other statements:
- Cdkl3 (located in cytoplasm) [sequence orthology: GO_REF:0000008]
- Cdkl3 (located in nucleus) [sequence orthology: GO_REF:0000008]